superpathway of adenosylcobalamin salvage from cobinamide II (MetaCyc pathway; reactions matched in BKMS-react)

1. beta-nicotinate D-ribonucleotide + 5,6-dimethylbenzimidazole = nicotinate + alpha-ribazole 5'-phosphate + H+
   enzyme: nicotinate-nucleotide-dimethylbenzimidazole phosphoribosyltransferase (EC 2.4.2.21) [Escherichia coli K-12 cobT]; nicotinate D-ribonucleotide:phenol phospho-D-ribosyltransferase (EC 2.4.2.55)
   note: natural substrates
   ids: KEGG R04148; MetaCyc DMBPPRIBOSYLTRANS-RXN; SABIO-RK 3868; BRENDA BR44272
2. Adenosyl cobyrinate hexaamide + D-1-Aminopropan-2-ol O-phosphate + ATP <=> Adenosyl cobinamide phosphate + ADP + Orthophosphate
   enzyme: adenosylcobinamide-phosphate synthase (EC 6.3.1.10)
   note: natural substrates
   ids: KEGG R06529; MetaCyc RXN-6261; BRENDA BR48012
3. adenosylcobinamide + H2O = adenosylcobyric acid + (R)-1-aminopropan-2-ol
   enzyme: adenosylcobinamide hydrolase (EC 3.5.1.90)
   note: natural substrates
   ids: KEGG R05226; MetaCyc R346-RXN; BRENDA BR48301
4. adenosylcobinamide-GDP + alpha-ribazole 5'-phosphate = GMP + adenosylcobalamin 5'-phosphate
   enzyme: adenosylcobinamide-GDP ribazoletransferase (EC 2.7.8.26) [Escherichia coli K-12 cobS]
   note: natural substrates
   ids: MetaCyc COBALAMIN5PSYN-RXN; SABIO-RK 14707; BRENDA BS370846
5. Adenosyl cobinamide phosphate + GTP <=> Adenosine-GDP-cobinamide + Diphosphate
   enzyme: adenosylcobinamide kinase (EC 2.7.1.156) [Escherichia coli K-12 cobU]; adenosylcobinamide-phosphate guanylyltransferase (EC 2.7.7.62) [Escherichia coli K-12 cobU]
   note: natural substrates
   ids: KEGG R05222; MetaCyc COBINPGUANYLYLTRANS-RXN; SABIO-RK 4833; BRENDA BR47996
6. adenosylcobalamin 5'-phosphate + H2O = coenzyme B12 + phosphate
   enzyme: adenosylcobalamin/alpha-ribazole phosphatase (EC 3.1.3.73) [Escherichia coli K-12 cobC]
   note: natural substrates
   ids: MetaCyc RXN-8770; BRENDA BR49541
Gene names in square brackets are Swiss-Prot proteins with that EC number.